Mafa (MGI:MGI:2673307)
Organism: Mus musculus
Type: Gene Ontology causal activity model

Annotated activities:
- Mafa has DNA binding [PMID 12368292]
- Mafa acts causally upstream of or within positive regulation of transcription by RNA polymerase II [PMID 12917329]
- Mafa acts causally upstream of or within positive regulation of DNA-templated transcription [PMID 12368292]
- Mafa acts causally upstream of or within positive regulation of transcription by RNA polymerase II (input Sytl4) [PMID 16890542]
Other statements:
- Mafa (located in nucleus) [PMID 17928203]